Pathway: glycine biosynthesis
Organism: Legionella pneumophila subsp. pneumophila (strain Philadelphia 1 / ATCC 33152 / DSM 7513)

Class: Amino-acid biosynthesis

Sub-pathway: glycine from L-serine
Step 1 of 1: Serine hydroxymethyltransferase, gene glyA (lpg0725), UniProt Q5ZXK6, EC 2.1.2.1
  (6R)-5,10-methylene-5,6,7,8-tetrahydrofolate + glycine + H2O = (6S)-5,6,7,8-tetrahydrofolate + L-serine [RHEA:15481]
  Cofactors: pyridoxal 5'-phosphate
  Location: Cytoplasm
  Evidence for the pathway: by sequence model
